# hsa-miR-409-5p

Organism: Homo sapiens
Source: miRTarBase
Content: experimentally tested microRNA to target interactions; genes are those of the organism named

Repressed targets with strong evidence (3):
- STAG2 (STAG2 cohesin complex component): Luciferase reporter assay; PMID 25065597
- DLGAP5 (DLG associated protein 5): Luciferase reporter assay, Western blotting, qRT-PCR (site CACAUUUCUUUUGGU--GGUAACCU); PMID 35765271
- RSU1 (Ras suppressor protein 1): Luciferase reporter assay; PMID 25065597

Weak evidence from HITS-CLIP, PMID 19536157 (1):
- MC2R (melanocortin 2 receptor)

Weak evidence from HITS-CLIP, PMID 23313552 (1):
RUFY2

Weak evidence from HITS-CLIP, PMID 23824327 (2):
GNAI1 ACAP2

Weak evidence from HITS-CLIP, PMID 24374217 (7):
- PDXK (pyridoxal kinase)
- ABCA3 (ATP binding cassette subfamily A member 3)
- RPS4X (ribosomal protein S4 X-linked)
- GSK3B (glycogen synthase kinase 3 beta)
- DYNC1H1 (dynein cytoplasmic 1 heavy chain 1)
- VLDLR (very low density lipoprotein receptor)
- NBEA (neurobeachin)

Weak evidence from HITS-CLIP, PMID 27418678 (1):
FAM163A

Weak evidence from HITS-CLIP, PMID 28735896 (1):
- AIRE (autoimmune regulator)

Weak evidence from PAR-CLIP, HITS-CLIP, PMID 21572407 (1):
KPNA3

Weak evidence from PAR-CLIP, PMID 20371350 (2):
- RPRD2 (regulation of nuclear pre-mRNA domain containing 2)
- QSER1 (glutamine and serine rich 1)

Weak evidence from PAR-CLIP, PMID 21572407 (1):
AKAP1

Weak evidence from PAR-CLIP, PMID 22012620 (2):
- ZNF12 (zinc finger protein 12)
- SOD2 (superoxide dismutase 2)

Weak evidence from PAR-CLIP, PMID 23446348 (1):
ZNF512B

Weak evidence from PAR-CLIP, PMID 23592263 (3):
GPBP1L1 RAB14 RGL2

Weak evidence from PAR-CLIP, PMID 26701625 (1):
FDXR

Weak evidence from PAR-CLIP, PMID 27292025 (5):
- CCT5 (chaperonin containing TCP1 subunit 5)
- EIF4EBP2 (eukaryotic translation initiation factor 4E binding protein 2)
- SRRD (SRR1 domain containing)
- ZBTB34 (zinc finger and BTB domain containing 34)
- ZDHHC9 (zDHHC palmitoyltransferase 9)
